Type: protein
Organism: Homo sapiens

Curated causal relations that act on it:
1. RPS6KA3 (Ribosomal protein S6 kinase alpha-3) destabilizes [this protein] by phosphorylation at Ser369 (LGDSGYAsQPCAKIS), Ser365 (EDDPLGDsGYASQPC).
  Evidence (PMID 29396548; Homo sapiens, NCI-H1299 cell; done): Importantly, we identified RSK2 kinase as the upstream kinase for the [this protein] phosphodegron. The Ser365 and Ser369 sites in a conserved DSGYAS motif are responsible for the ubiquitination of [this protein] by β-Trcp.

Regulated entity: FOXN2
Identifier: P32314
Protein name: Forkhead box protein N2